# ygdQ

Organism: Escherichia coli K-12 MG1655
Source: RegulonDB 14.5
Location: 2970420-2971133, forward strand
Promoter sequences: the transcription start is the capital letter

Genes in order:
1. ygdQ (b2832): PF03741 family inner membrane protein YgdQ

Transcription units:
- ygdQ; repressed by MgrR. Weak evidence.
